Relations of Homo sapiens WNK4 in PhosphoSitePlus, through Pathway Commons

WNK4 controls phosphorylation of CLDN7 [PMID 17651736, 22617229, 23433123, 23911959, 24719451]; SLC12A3 [PMID 18270262, 21164023, 21423148, 25542968, 28274929, 36792826].
WNK4 has its phosphorylation controlled by MAPKAPK2 [PMID 26732173]; SGK1 [PMID 19651622, 19706464, 23054253, 23186163, 23312004, 23673010 and 2 more]; SRC [PMID 25805816].